Color Blindness, Blue
Organism: Homo sapiens
Source: DisGeNet, disease

Members (4):
1. ATF6, GNAT2, OPN1SW, PDE6H